cellulose biosynthesis (MetaCyc pathway; reactions matched in BKMS-react)

1. UDPglucose + (1,4-beta-D-glucosyl)n = UDP + (1,4-beta-D-glucosyl)n+1
   enzyme: cellulose synthase (UDP-forming) (EC 2.4.1.12) [Escherichia coli K-12 bcsA; Arabidopsis thaliana CESA1, CESA2, CESA3, CESA4, CESA5, CESA6, CESA7, CESA8, CESA9, CESA10]; xyloglucan 4-glucosyltransferase (EC 2.4.1.168)
   note: natural substrates, polymer
   ids: KEGG R02889,R06023; MetaCyc CELLULOSE-SYNTHASE-UDP-FORMING-RXN,RXN-12419; BRENDA BS354131
Gene names in square brackets are Swiss-Prot proteins with that EC number.